FIP1L1 (Homo sapiens): relations recorded in PhosphoSitePlus

FIP1L1 has its phosphorylation controlled by SRC [PMID 16497976, 18698806].